Organism: Shewanella baltica (strain OS195)

Member: Glucans biosynthesis protein G, gene opgG (Sbal195_1929), UniProt A9KZ12
  Location: Periplasm
  Function: Involved in the biosynthesis of osmoregulated periplasmic glucans (OPGs).
  Evidence for the pathway: by sequence model
Member: Glucans biosynthesis glucosyltransferase H, gene opgH (Sbal195_1930), UniProt A9KZ13, EC 2.4.1.-
  Location: Cell inner membrane; Multi-pass membrane protein
  Function: Involved in the biosynthesis of osmoregulated periplasmic glucans (OPGs).
  Evidence for the pathway: by sequence model

Pathway: osmoregulated periplasmic glucan (OPG) biosynthesis (glycan metabolism) in Shewanella baltica (strain OS195).
